Kinetic measurements of one enzymatic reaction
Arabidopsis thaliana: 5-formyltetrahydrofolate cyclo-ligase (EC 6.3.3.2), 5FCL (Q8L539). Source: Cloning and characterization of mitochondrial 5-formyltetrahydrofolate cycloligase from higher plants (PMID 12207015).
  - forward direction; rate law Michaelis-Menten; recombinant; pH 6, 23 °C; Vmax 0.0002017 ± 8.333e-06 mol s^-1 g^-1, concentration(ATP) 0.0005 M, kcat 5.333 s^-1, Km(5-Formyltetrahydrofolyl-glutamate) 4.13e-05 ± 2.5e-06 M
  - forward direction; rate law Michaelis-Menten; recombinant; pH 6, 23 °C; Km(ATP) 3.52e-05 ± 1.09e-06 M, concentration(5-Formyltetrahydrofolyl-glutamate) 0.0005 M

Reaction: ATP + 5-Formyltetrahydrofolyl-glutamate <-> ADP + Phosphate + 5,10-Methenyltetrahydrofolyl-glutamate (SABIO-RK)